EC 2.1.1.258: 5-methyltetrahydrofolate:corrinoid/iron-sulfur protein Co-methyltransferase

Class: Transferases (EC 2.-.-.-) > Transferring one-carbon groups (EC 2.1.-.-) > Methyltransferases (EC 2.1.1.-)
Reaction catalysed:
- methyl-Co(III)-[corrinoid Fe-S protein] + (6S)-5,6,7,8-tetrahydrofolate = Co(I)-[corrinoid Fe-S protein] + (6S)-5-methyl-5,6,7,8-tetrahydrofolate + H(+)
Rhea reactions: methyl-Co(III)-[corrinoid Fe-S protein] + (6S)-5,6,7,8-tetrahydrofolate = Co(I)-[corrinoid Fe-S protein] + (6S)-5-methyl-5,6,7,8-tetrahydrofolate + H(+) (RHEA:45200)
Comments:
- Catalyzes the transfer of a methyl group from the N(5) group of methyltetrahydrofolate to the 5-methoxybenzimidazolylcobamide cofactor of a corrinoid/Fe-S protein.
- Involved, together with EC 1.2.7.4 and EC 2.3.1.169, in the reductive acetyl coenzyme A (Wood-Ljungdahl) pathway of autotrophic carbon fixation in various bacteria and archaea.
Cofactors recorded on its proteins: Ca(2+) (1)

Swiss-Prot proteins (1 in 1 organisms):
- Neomoorella thermoacetica (Clostridium thermoaceticum): acsE (Q46389)
